Complement system as a biomarker of disease activity and response to treatment in multiple sclerosis
The complement system as a biomarker of disease activity and response to treatment in multiple sclerosis. Alexandru Tatomir, et al. Immunol Res. 2017 Dec;65(6):1103-1109. PMC6563602, F1

Various complement components have the potential of being biomarkers either of disease activity or of an MS phenotype. The most important complement components are marked with (*) when they are possible biomarkers in plasma and with (**) when they represent biomarkers in CSF. Complement system activation and the C5b-9 terminal complex, when present at lytic doses, lead to demyelination. In contrast, sublytic C5b-9 can protect OLG from apoptotic cell death, indicating a dual role for complement in demyelination. Human myelin and OLG are vulnerable to complement attack because they lack some of complement surface inhibitors. Classical pathway is usually activated when the C1 complex binds myelin-specific autoantibodies through its C1q component. The C1s-induced cleavage of C2 and C4 results in the generation of the classical pathway C3 convertase C4b2a. Lectin pathway is activated when MBL binds to mannose residues on the surface of a pathogen and activate MASP-2 which leads to the formation of C3 convertase. C3 convertase cleaves the C3 component and the resulting C3b participates in the formation of the C5 convertase, C4b2a3b. In the alternative pathway, factor B bound to the C3b generated through spontaneous hydrolysis of C3 (C3(H2O)) is cleaved by factor D and the resulting Bb fragment forms with C3b the alternative pathway C3 convertase, C3bBb, which amplifies the cleavage of C3. C5 convertase acts on C5 which is cleaved into C5a and C5b. C5b initiates the terminal pathway which leads to the formation of C5b-9 terminal complex

Text mining of the figure suggests these Homo sapiens genes: C3, C4B, C4A, C7, C6, C2, C9, C1S, C1R
